# COMM domain containing 6
KEGG ortholog K22562
Symbol: COMMD6

Functional classification
KEGG Orthology (KO) > Brite Hierarchies > Protein families: genetic information processing > Ubiquitin system
Ubiquitin system > Ubiquitin ligases (E3) > Multi subunit type E3 > Multi subunit type E3 associated proteins

Genes in model organisms
Homo sapiens (human): COMMD6
Mus musculus (house mouse): Commd6
Rattus norvegicus (rat): Commd6
Danio rerio (zebrafish): commd6

References
Burstein E et al. COMMD proteins, a novel family of structural and functional homologs of MURR1. J Biol Chem 280:22222-32 (2005) doi:10.1074/jbc.M501928200
de Bie P et al. Characterization of COMMD protein-protein interactions in NF-kappaB signalling. Biochem J 398:63-71 (2006) doi:10.1042/BJ20051664
